Pathway figure: Simplified model of the opposing roles of PHB1 in tumorigenesis
Paper: The role and therapeutic potential of prohibitin in disease. Arianne L. Theiss, et al. Biochim Biophys Acta. ;1813(6):1137-1143. PMC3370678, Figure 2

Caption: Simplified model of the opposing roles of PHB1 in tumorigenesis. Subcellular localization of PHB1 may dictate its role in tumorigenesis and cell fate. A) Activated Ras directly interacts with plasma membrane-bound PHB1, causing the activation of C-Raf. The Ras-Raf pathway is involved in cell growth and transformation []. B) PHB1 interacts with the tumor suppressor Rb in the nucleus, thereby suppressing E2F-mediated transcription [, ]. C) Nuclear PHB1 interacts with p53, resulting in maximal p53 transcriptional activity and p53 check point control of the cell cycle [, ].
